iECO103_1326: 4 hydroxyphenylacetate catabolism
Organism: Escherichia coli O103:H2 str. 12009
9 reactions and 8 genes.

1. 4 hydroxyphenylacetate 3 monooxygenase nadh, EC 1.14.14.9
   4-Hydroxyphenylacetate + H+ + NADH + O2 => 3-4-Dihydroxyphenylacetate + H2O + NAD+  (cytosol)
   Genes: hpaC or hpaB

2. 3 4 dihydroxyphenylacetate 2 3 dioxygenase, EC 1.13.11.15
   3-4-Dihydroxyphenylacetate + O2 => 2-Hydroxy-5-carboxymethylmuconate-Semialdehyde + H+  (cytosol)
   Genes: hpaD

3. 4 carboxy 2 hydroxymuconate 6 semialdehyde dehydrogenase, EC 1.1.1.312, 1.2.1.60
   2-Hydroxy-5-carboxymethylmuconate-Semialdehyde + H2O + NAD+ => 5-Carboxymethyl-2-hydroxymuconate + 2 H+ + NADH  (cytosol)
   Genes: hpaE

4. 5 carboxymethyl 2 hydroxymuconate delta isomerase, EC 5.3.3.10
   5-Carboxymethyl-2-hydroxymuconate => 5-Carboxy-2-oxohept-3-enedioate  (cytosol)
   Genes: hpaF

5. 5 carboxy 2 oxohept 3 enedioate decarboxylation
   5-Carboxy-2-oxohept-3-enedioate + H+ => 2-Hydroxyhepta-2-4-dienedioate + CO2  (cytosol)
   Genes: hpcE

6. 2hh24dd hydratase
   2-Hydroxyhepta-2-4-dienedioate + H2O => 4-Hydroxy-2-ketopimelate  (cytosol)
   Genes: hpaH

7. 4h2kpi Lyase, EC 4.1.2.52
   4-Hydroxy-2-ketopimelate => Pyruvate + Succinic semialdehyde  (cytosol)
   Genes: hpaI

8. 4 hydroxyphenylacetate 3 monooxygenase FADH2, EC 1.14.14.9
   4-Hydroxyphenylacetate + FADH2 + O2 => 3-4-Dihydroxyphenylacetate + FAD + H2O  (cytosol)
   Genes: hpaB

9. FAD reductase, EC 1.5.1.37, 1.5.1.36, 1.5.1.45
   FAD + H+ + NADH => FADH2 + NAD+  (cytosol)
   Genes: hpaC